ANKRD36C (Homo sapiens): relations recorded in Comparative Toxicogenomics Database
Pathway Commons computed the links between genes from records about chemicals. Many just mean that two genes share a chemical or a treatment in the cited papers.

ANKRD36C has its expression controlled by INS [PMID 28628672].
ANKRD36C is affected by 3-isobutyl-1-methyl-7H-xanthine [PMID 28628672]; 4,4'-sulfonyldiphenol [PMID 28628672]; acrylamide [PMID 32763439]; aristolochic acid A [PMID 33212167]; benzo[a]pyrene diol epoxide I [PMID 26238291]; bisphenol A [PMID 28628672, 36232920]; bisphenol F [PMID 28628672]; cadmium atom [PMID 35301059]; cytarabine [PMID 21198554]; dexamethasone [PMID 28628672]; diuron [PMID 35967413]; indometacin [PMID 28628672]; urethane [PMID 28818685].